Reaction: beta-D-mannopyranosyl-(1->2)-D-mannopyranose:phosphate alpha-D-mannosyltransferase
KEGG reaction R11398

[Equation]
beta-1,2-Mannobiose + Orthophosphate <=> D-Mannose + D-Mannose 1-phosphate

[Compounds]
Orthophosphate (C00009, H3PO4)
D-Mannose (C00159, C6H12O6)
D-Mannose 1-phosphate (C00636, C6H13O9P)
beta-1,2-Mannobiose (C21336, C12H22O11)

[Substrate-product pairs]
D-Mannose / beta-1,2-Mannobiose (RC00049)
D-Mannose 1-phosphate / beta-1,2-Mannobiose (RC02748)

[Enzymes]
beta-1,2-mannobiose phosphorylase (EC 2.4.1.339)

[Orthologs]
beta-1,2-mannobiose phosphorylase / 1,2-beta-oligomannan phosphorylase (K20885)
